iCstrKCNa01FB23 (BioModels MODEL2304270005): Reactions with no subsystem (part 6 of 6)
Organism: Corynebacterium striatum
890 reactions and 406 genes.

- H2O + Nicotinamide -> Nicotinate + Ammonium in the cytosol. Nicotinamidase (EC 3.5.1.19), encoded by WP_086890819.
- H+ + Ammonia <-> Ammonium in the cytosol. Ammomnium proton dissociation, spontaneous (no gene).
- Ammonium [extracellular space] <-> Ammonium [cytosol]. Ammonia reversible transport, spontaneous (no gene).
- Ammonium [extracellular space] <-> Ammonium [periplasm]. Ammonia transport via diffusion (extracellular to periplasm), spontaneous (no gene).
- Ammonium [periplasm] <-> Ammonium [cytosol]. Ammonia reversible transport (periplasm), spontaneous (no gene).
- Nitrate [extracellular space] <-> Nitrate [periplasm]. Nitrate transport via diffusion (extracellular to periplasm), no gene assigned.
- Nitric oxide [extracellular space] <-> Nitric oxide [cytosol]. NO transport (diffusion), no gene assigned.
- Nitric oxide [periplasm] <-> Nitric oxide [cytosol]. NO transport (diffusion), spontaneous (no gene).
- O-Succinylbenzoyl-CoA -> CoA + 1,4-Dihydroxy-2-naphthoate in the cytosol. Naphthoate synthase (EC 4.1.3.36), encoded by WP_086892493.
- 1,4-Dihydroxy-2-naphthoate + All-trans-Octaprenyl diphosphate -> 2-Demethylmenaquinone 8 + CO2 + 2 H+ + Diphosphate in the cytosol. 1,4-dihydroxy-2-naphthoate octaprenyltransferase, encoded by WP_086892115.
- 2-Demethylmenaquinone 8 + S-Adenosyl-L-methionine + H+ -> S-Adenosyl-L-homocysteine + Menaquinol 8 in the cytosol. S-adenosylmethione:2-demthylmenaquinone methyltransferase (menaquinone 8), encoded by WP_086892105.
- 2-Demethylmenaquinone 8 + S-Adenosyl-L-methionine -> S-Adenosyl-L-homocysteine + H+ + Menaquinone 8 in the cytosol. S-adenosylmethione:2-demethylmenaquinone methyltransferase, encoded by WP_086891321.
- 2-Demethylmenaquinone 8 [cytosol] + 3.8 H+ [cytosol] + NADH [cytosol] -> 2-Demethylmenaquinol 8 [cytosol] + NAD+ [cytosol] + 2.8 H+ [extracellular space]. NADH dehydrogenase (demethylmenaquinone-8 & 2.8 protons) (EC 1.6.5.3), encoded by WP_086890681 and WP_086891123.
- 2-Demethylmenaquinol 8 + S-Adenosyl-L-methionine -> S-Adenosyl-L-homocysteine + H+ + Menaquinol 8 in the cytosol. S-adenosylmethione:2-demthylmenaquinole methyltransferase (menaquinone 8) (EC 2.1.1.163), encoded by WP_086891321.
- 2-Demethylmenaquinol 8 [cytosol] + Tetrathionate [periplasm] -> 2-Demethylmenaquinone 8 [cytosol] + 2 Thiosulfate [periplasm]. Tetrathionate Dehydrogenase Demethylmenaquinol 8 periplasm, no gene assigned.
- 2-Demethylmenaquinone 8 + H+ + NADH -> 2-Demethylmenaquinol 8 + NAD+ in the cytosol. NADH dehydrogenase (demethylmenaquinone-8 & 0 protons), encoded by WP_086890681 and WP_086891123.
- ATP [cytosol] + H2O [cytosol] + Thiosulfate [periplasm] -> ADP [cytosol] + H+ [cytosol] + Phosphate [cytosol] + Thiosulfate [cytosol]. Thiosulfate transport via ABC system (periplasm) (EC 3.6.3.25), encoded by WP_005527963 or WP_049147213 or WP_086890544.
- DATP + H2O -> DAMP + H+ + Diphosphate in the cytosol. Nucleoside triphosphate pyrophosphorylase (datp) (EC 3.6.1.19), encoded by WP_086891703.
- DTTP + H2O -> DTMP + H+ + Diphosphate in the cytosol. Nucleoside triphosphate pyrophosphorylase (dttp) (EC 3.6.1.19), encoded by WP_086891703.
- GTP + H2O -> Guanosine + Inorganic triphosphate in the cytosol. Nucleoside triphosphate tripolyhydrolase, encoded by WP_086890949.
- AMP + Inorganic triphosphate <-> ADP + Diphosphate in the cytosol. Adenylate kinase (Inorganic triphosphate) (EC 2.7.4.3), encoded by WP_086892064.
- H2O + Inorganic triphosphate -> H+ + Phosphate + Diphosphate in the cytosol. Inorganic triphosphatase (EC 3.6.1.25), encoded by WP_086892144.
- O2 [extracellular space] <-> O2 [cytosol]. O2 transport  diffusion, spontaneous (no gene).
- O2 [periplasm] <-> O2 [cytosol]. O2 transport via diffusion (periplasm), spontaneous (no gene).
- Octadecenoate (n-C18:1) [extracellular space] -> Octadecenoate (n-C18:1) [periplasm]. Octadecenoate (n-C18:1) transport via facilitated irreversible diffusion (extracellular to periplasm), no gene assigned.
- ATP [cytosol] + CoA [cytosol] + H+ [periplasm] + Octadecenoate (n-C18:1) [periplasm] -> AMP [cytosol] + H+ [cytosol] + Octadecenoyl-CoA (n-C18:1CoA) [cytosol] + Diphosphate [cytosol]. Fatty-acid-CoA ligase (octadecenoate transport via vectoral Co-A coupling), encoded by WP_086891565 or WP_086892149 or WP_086892152 or WP_086892198.
- Octanoate (n-C8:0) [extracellular space] <-> Octanoate (n-C8:0) [periplasm]. Octanoate transport via diffusion (extracellular to periplasm), no gene assigned.
- ATP [cytosol] + CoA [cytosol] + H+ [periplasm] + Octanoate (n-C8:0) [periplasm] -> AMP [cytosol] + H+ [cytosol] + Octanoyl-CoA (n-C8:0CoA) [cytosol] + Diphosphate [cytosol]. Fatty-acid-CoA ligase (octanoate transport via vectoral Co-A coupling), encoded by WP_086891565 or WP_086892149 or WP_086892152 or WP_086892198.
- H+ + 5-Carboxy-2-oxohept-3-enedioate -> CO2 + 2-Hydroxyhepta-2-4-dienedioate in the cytosol. 5 carboxy 2 oxohept 3 enedioate decarboxylation, encoded by WP_086891713.
- H2O + 2-Hydroxyhepta-2-4-dienedioate -> 4-Hydroxy-2-ketopimelate in the cytosol. 2hh24dd hydratase, encoded by WP_086890503.
- 4-Hydroxy-2-ketopimelate -> Pyruvate + Succinic semialdehyde in the cytosol. 4h2kpi Lyase (EC 4.1.2.52), encoded by WP_086890504.
- H2O + 2-Hydroxyhepta-2-4-dienedioate -> 2,4-Dihydroxyhept-2-enedioate in the cytosol. 2hh24dd hydratase, encoded by WP_086890503.
- 2,4-Dihydroxyhept-2-enedioate -> Pyruvate + Succinic semialdehyde in the cytosol. 2,4-dihydroxyhept-2-ene-1,7-dioic acid aldolase (EC 4.1.2.52), encoded by WP_086890504.
- 2-Hydroxyhepta-2-4-dienedioate <-> 2-Oxohept-3-ene-1,7-dioate in the cytosol. 2-hydroxyhepta-2,4-diene-1,7-dioate isomerase, encoded by WP_086891713.
- H2O + 2-Oxohept-3-ene-1,7-dioate -> 2,4-Dihydroxyhept-2-enedioate in the cytosol. 2-oxo-hept-3-ene-1,7-dioate hydratase (EC 4.2.1.-), encoded by WP_086890503.
- ATP [cytosol] + H2O [cytosol] + Ornithine [extracellular space] -> ADP [cytosol] + H+ [cytosol] + Ornithine [cytosol] + Phosphate [cytosol]. Ornithine transport via ABC system (EC 3.6.3.21), encoded by WP_086891316 or WP_086892202.
- Phenylacetaldehyde [extracellular space] <-> Phenylacetaldehyde [periplasm]. Phenethylacetaldehyde transport via diffusion (extracellular to periplasm), no gene assigned.
- H+ [periplasm] + Phenylacetaldehyde [periplasm] <-> H+ [cytosol] + Phenylacetaldehyde [cytosol]. Phenylacetaldehyde reversible transport via proton symport (periplasm), no gene assigned.
- ATP + CoA + Indole 3 acetate -> AMP + Diphosphate + S-2-(indol-3-yl)acetyl-CoA in the cytosol. Phenylacetate-CoA ligase (indoleacetate), no gene assigned.
- H+ [extracellular space] + Phenylacetic acid [extracellular space] <-> H+ [cytosol] + Phenylacetic acid [cytosol]. PACt2r, no gene assigned.
- ATP [cytosol] + H2O [cytosol] + Protoheme [cytosol] -> ADP [cytosol] + H+ [cytosol] + Phosphate [cytosol] + Protoheme [periplasm]. Protoheme transport via ABC system (periplasm) (EC 3.6.3.41), encoded by WP_086892278 and WP_086892405.
- Protoheme [periplasm] -> Protoheme [extracellular space]. Protoheme transport irreversible out via diffusion (periplasm to extracellular), no gene assigned.
- H+ [extracellular space] + L-Phenylalanine [extracellular space] <-> H+ [cytosol] + L-Phenylalanine [cytosol]. L phenylalanine reversible transport via proton symport, encoded by WP_086890506.
- ATP [cytosol] + H2O [cytosol] + Phosphate [extracellular space] -> ADP [cytosol] + H+ [cytosol] + 2 Phosphate [cytosol]. Phosphate transport via ABC system (EC 3.6.3.27), encoded by WP_005531374 or (WP_086890769 and WP_086890770).
- H+ [extracellular space] + Phosphate [extracellular space] <-> H+ [cytosol] + Phosphate [cytosol]. Phosphate reversible transport via symport, encoded by WP_086890329.
- ATP [cytosol] + H2O [cytosol] + Phosphate [periplasm] -> ADP [cytosol] + H+ [cytosol] + 2 Phosphate [cytosol]. Phosphate transport via ABC system (uptake, periplasm) (EC 3.6.3.27), encoded by WP_086890768 or WP_086890770 or (WP_086890768 and WP_086890769) or (WP_086890769 and WP_086890770).
- H+ [extracellular space] + (R)-Pantothenate [extracellular space] <-> H+ [cytosol] + (R)-Pantothenate [cytosol]. Pantothenate reversible transport via proton symport, encoded by WP_086891780.
- H2O + Diphosphate -> H+ + 2 Phosphate in the cytosol. Inorganic diphosphatase (EC 3.6.1.1), encoded by WP_086891703 or WP_086892144 or WP_086892341.
- Propionate (n-C3:0) [extracellular space] <-> Propionate (n-C3:0) [periplasm]. Propionate transport via diffusion, no gene assigned.
- H+ [periplasm] + Propionate (n-C3:0) [periplasm] -> H+ [cytosol] + Propionate (n-C3:0) [cytosol]. H+/Propionate symporter (periplasm), encoded by WP_086891780.
- Sodium [periplasm] + Propionate (n-C3:0) [periplasm] -> Sodium [cytosol] + Propionate (n-C3:0) [cytosol]. Na+/Propionate symporter (periplasm), encoded by WP_086891597 or WP_086891780.
- ATP + Diphosphate -> ADP + Inorganic triphosphate in the cytosol. Polyphosphate kinase, encoded by WP_086891714.
- ATP + Phosphate -> ADP + Diphosphate in the cytosol. Polyphosphate kinase, encoded by WP_086891714.
- NAD+ + Prephenate -> 3-(4-Hydroxyphenyl)pyruvate + CO2 + NADH in the cytosol. Prephenate dehydrogenase (EC 1.3.1.12), encoded by WP_086892282.
- 1.5 O2 + Protoporphyrinogen IX -> 3 H2O + Protoporphyrin in the cytosol. Protoporphyrinogen oxidase (aerobic) (EC 1.3.3.4), encoded by WP_086891562 or WP_086892133.
- ATP [cytosol] + H2O [cytosol] + L-Proline [extracellular space] -> ADP [cytosol] + H+ [cytosol] + Phosphate [cytosol] + L-Proline [cytosol]. L-proline transport via ABC system, encoded by WP_086891420 or (WP_086890644 and WP_086890645 and WP_086890646 and WP_086890647).
- H+ [extracellular space] + L-Proline [extracellular space] <-> H+ [cytosol] + L-Proline [cytosol]. L proline reversible transport via proton symport, encoded by WP_086891597.
- H+ [periplasm] + L-Proline [periplasm] <-> H+ [cytosol] + L-Proline [cytosol]. L-proline reversible transport via proton symport (periplasm), no gene assigned.
- ATP [cytosol] + H2O [cytosol] + L-Proline [periplasm] -> ADP [cytosol] + H+ [cytosol] + Phosphate [cytosol] + L-Proline [cytosol]. L-proline transport via ABC system (periplasm), encoded by WP_049145056 or WP_086891257.
- L-Prolinylglycine [extracellular space] <-> L-Prolinylglycine [periplasm]. L-Prolinylglycine transport via diffusion (extracellular to periplasm), no gene assigned.
- ATP [cytosol] + H2O [cytosol] + L-Prolinylglycine [periplasm] -> ADP [cytosol] + H+ [cytosol] + Phosphate [cytosol] + L-Prolinylglycine [cytosol]. L-Prolinylglycine (Pro-Gly) transport via ABC system (periplasm), encoded by WP_086890916.
- H2O + L-Prolinylglycine -> Glycine + L-Proline in the cytosol. Aminopeptidase (pro-gly), encoded by WP_086892373.
- Sodium [extracellular space] + L-Proline [extracellular space] -> Sodium [cytosol] + L-Proline [cytosol]. Na+/Proline-L symporter, encoded by WP_086891597.
- Sodium [periplasm] + L-Proline [periplasm] -> Sodium [cytosol] + L-Proline [cytosol]. Na+/Proline-L symporter (periplasm), encoded by WP_086891597.
- H+ [extracellular space] + D-O-Phosphoserine [extracellular space] <-> H+ [cytosol] + D-O-Phosphoserine [cytosol]. D O Phosphoserine transport inout via proton symport, no gene assigned.
- H2O + D-O-Phosphoserine -> Phosphate + D-Serine in the cytosol. PSP D (EC 3.1.3.3), no gene assigned.
- ATP [cytosol] + H2O [cytosol] + Putrescine [extracellular space] -> ADP [cytosol] + H+ [cytosol] + Phosphate [cytosol] + Putrescine [cytosol]. Putrescine transport via ABC system (EC 3.6.3.31), encoded by WP_086891433.
- Putrescine [extracellular space] <-> Putrescine [periplasm]. Putrescine transport via diffusion (extracellular to periplasm), no gene assigned.
- ATP [cytosol] + H2O [cytosol] + Putrescine [periplasm] -> ADP [cytosol] + H+ [cytosol] + Phosphate [cytosol] + Putrescine [cytosol]. Putrescine transport via ABC system (periplasm) (EC 3.6.3.31), encoded by WP_049147213 or WP_086890403 or WP_086891433.
- H+ + NADPH + Ubiquinone -> NADP+ + Ubiquinol in the cytosol. QRr, encoded by WP_086890348.
- H+ [extracellular space] + Raffinose [extracellular space] -> H+ [cytosol] + Raffinose [cytosol]. Raffinose transport in via proton symport, no gene assigned.
- H+ [periplasm] + Salmochelin-S4-Fe-III [extracellular space] -> H+ [cytosol] + Salmochelin-S4-Fe-III [periplasm]. Salmochelin S4 Fe III transport via ton system extracellular, no gene assigned.
- ATP [cytosol] + H2O [cytosol] + Salmochelin-S4-Fe-III [periplasm] -> ADP [cytosol] + H+ [cytosol] + Phosphate [cytosol] + Salmochelin-S4-Fe-III [cytosol]. Salmochelin S4 Fe III transport via ABC system periplasm, encoded by WP_086890634 or WP_086891982 or (WP_086890634 and WP_086891980 and WP_086891982).
- Reduced FMN + 2 Salmochelin-S4-Fe-III -> 2 Fe2+ + FMN + 2 H+ + 2 Salmochelin-S4 in the cytosol. Salmochelin S4 Fe III reduction Fe III unloading, no gene assigned.
- ATP [cytosol] + H2O [cytosol] + Salmochelin-S4 [cytosol] -> ADP [cytosol] + H+ [cytosol] + Phosphate [cytosol] + Salmochelin-S4 [periplasm]. Salmochelin S4 transport via ABC system periplasm, encoded by WP_016459101 or WP_086890625.
- H+ [periplasm] + Salmochelin-S4 [periplasm] -> H+ [cytosol] + Salmochelin-S4 [extracellular space]. Salmochelin S4 transport secretion periplasm, no gene assigned.
- H+ [extracellular space] + L-Serine [extracellular space] <-> H+ [cytosol] + L-Serine [cytosol]. L serine reversible transport via proton symport, encoded by WP_086891234 or WP_086891893.
- ATP + H+ + L-Serine <-> Diphosphate + L-seryl-AMP in the cytosol. (L-seryl)adenylate synthase, encoded by WP_086892517 or WP_157420830.
- L-Serine -> Ammonium + Pyruvate in the cytosol. L-serine deaminase (EC 4.3.1.19), encoded by WP_086891233 or WP_086891295.
- H+ [periplasm] + L-Serine [periplasm] <-> H+ [cytosol] + L-Serine [cytosol]. L-serine reversible transport via proton symport (periplasm), encoded by WP_086891234 or WP_086891866.
- L-Serine [extracellular space] <-> L-Serine [periplasm]. L-serine transport via diffusion (extracellular to periplasm), no gene assigned.
- Dihydrosirohydrochlorin + NAD+ -> 2 H+ + NADH + Sirohydrochlorin 2 in the cytosol. SHCHD3, encoded by WP_086892467.
- H+ [extracellular space] + Shikimate [extracellular space] <-> H+ [cytosol] + Shikimate [cytosol]. SKMt2, encoded by WP_086890537.
- Shikimate [extracellular space] <-> Shikimate [periplasm]. Shikimate transport via diffusion (extracellular to periplasm), no gene assigned.
- H+ [periplasm] + Shikimate [periplasm] -> H+ [cytosol] + Shikimate [cytosol]. Shikimate transport in via proton symport (periplasm), encoded by WP_086890498 or WP_086890537.
- Sulfite [extracellular space] <-> Sulfite [periplasm]. Sulfite transport via diffusion (extracellular to periplasm), no gene assigned.
- ATP [cytosol] + H2O [cytosol] + Sulfite [periplasm] -> ADP [cytosol] + H+ [cytosol] + Phosphate [cytosol] + Sulfite [cytosol]. Sulfite transport via ABC system (periplasm), encoded by WP_086890544.
- H+ [extracellular space] + Sulfate [extracellular space] -> H+ [cytosol] + Sulfate [cytosol]. Sulfate transport in via proton symport, encoded by WP_086890389.
- ATP + GTP + H2O + Sulfate -> Adenosine 5'-phosphosulfate + GDP + Phosphate + Diphosphate in the cytosol. Sulfate adenyltransferase (EC 2.7.7.4), encoded by WP_086890629 or WP_086891720 or WP_086892088 or (WP_086890628 and WP_086890629).
- Sulfur [extracellular space] <-> Sulfur [cytosol]. Sulfur diffusion, spontaneous (no gene).
- Sucrose [extracellular space] <-> Sucrose [periplasm]. Sucrose transport transport via diffusion (extracellular to periplasm), no gene assigned.
- ATP [cytosol] + H2O [cytosol] + Sucrose [periplasm] -> ADP [cytosol] + H+ [cytosol] + Phosphate [cytosol] + Sucrose [cytosol]. Sucrose ABC transporter (periplasm), encoded by WP_086891935.
- ATP [cytosol] + H2O [cytosol] + Sulfate [extracellular space] -> ADP [cytosol] + H+ [cytosol] + Phosphate [cytosol] + Sulfate [cytosol]. Sulfate transport via ABC system (EC 3.6.3.25), encoded by WP_086890403 or WP_086890409 or WP_086890544.
- D-tartrate [periplasm] <-> D-tartrate [cytosol]. D Tartrate facilitated transport periplasm, no gene assigned.
- 3 H+ [periplasm] + D-tartrate [periplasm] -> 3 H+ [cytosol] + D-tartrate [cytosol]. D-tartrate transport via proton symport (3 H) (periplasm), encoded by WP_086891357.
- ATP [cytosol] + H2O [cytosol] + Taurine [extracellular space] -> ADP [cytosol] + H+ [cytosol] + Phosphate [cytosol] + Taurine [cytosol]. Taurine transport via ABC system (EC 3.6.3.36), encoded by WP_086890544.
- Reduced FMN + O2 + Taurine -> Aminoacetaldehyde + FMN + H+ + H2O + Sulfite in the cytosol. FMNH2 dependent monooxygenase, no gene assigned.
- Aminoacetaldehyde + H2O + NAD+ -> Glycine + 2 H+ + NADH in the cytosol. Aminoacetaldehyde oxidation, encoded by WP_005529733.
- Tetrathionate [extracellular space] <-> Tetrathionate [periplasm]. Tetrathionate transport via diffusion extracellular to periplasm, no gene assigned.
- ATP [cytosol] + H2O [cytosol] + L-Threonine [extracellular space] -> ADP [cytosol] + H+ [cytosol] + Phosphate [cytosol] + L-Threonine [cytosol]. L-threonine transport via ABC system, encoded by WP_086890403.
- L-Threonine -> 2-Oxobutanoate + Ammonium in the cytosol. L-threonine deaminase (EC 4.3.1.19), encoded by WP_086891087 or WP_086891233.
- L-Threonine [cytosol] + H+ [periplasm] -> H+ [cytosol] + L-Threonine [periplasm]. L-threonine efflux transport via proton antiport (periplasm), encoded by WP_086890371 or WP_086890902 or WP_086892031.
- ATP [cytosol] + H2O [cytosol] + L-Threonine [periplasm] -> ADP [cytosol] + H+ [cytosol] + Phosphate [cytosol] + L-Threonine [cytosol]. L-threonine transport via ABC system (periplasm), encoded by WP_086890403 or WP_086891257.
- H+ [extracellular space] + L-Threonine [extracellular space] <-> H+ [cytosol] + L-Threonine [cytosol]. L threonine reversible transport via proton symport, encoded by WP_086890730.
- ATP [cytosol] + H2O [cytosol] + Trehalose [extracellular space] -> ADP [cytosol] + H+ [cytosol] + Phosphate [cytosol] + Trehalose [cytosol]. Trehalose  transport via ABC system, encoded by WP_086891935 and WP_086891937 and WP_086891938.
- H+ [extracellular space] + L-Tryptophan [extracellular space] <-> H+ [cytosol] + L-Tryptophan [cytosol]. L tryptophan reversible transport via proton symport, encoded by WP_086890506.
- L-Tryptophan + UDP-D-glucuronate <-> UDP + Tryptophanyl-beta-D-glucuronide in the cytosol. Glucuronosyltransferase (tryptophanyl), no gene assigned.
- H2O + Tryptophanyl-beta-D-glucuronide -> D-Glucuronate + H+ + L-Tryptophan in the cytosol. Beta-glucuronidase (tryptophanyl), no gene assigned.
- ATP [cytosol] + H2O [cytosol] + Thiosulfate [extracellular space] -> ADP [cytosol] + H+ [cytosol] + Phosphate [cytosol] + Thiosulfate [cytosol]. Thiosulfate transport via ABC system (EC 3.6.3.25), encoded by WP_086890403 or WP_086890409 or WP_086890544.
- Tetradecanoate (n-C14:0) [extracellular space] -> Tetradecanoate (n-C14:0) [periplasm]. Tetradecanoate transport via facilitated irreversible diffusion (extracellular to periplasm), no gene assigned.
- H+ [extracellular space] + L-Tyrosine [extracellular space] <-> H+ [cytosol] + L-Tyrosine [cytosol]. L tyrosine reversible transport via proton symport, encoded by WP_086890506.
- ATP + L-Cysteine + 1-deoxy-D-xylulose 5-phosphate + L-Tyrosine -> 4-Methyl-5-(2-phosphoethyl)-thiazole + L-Alanine + AMP + CO2 + H+ + H2O + Diphosphate + 4-Hydroxy-benzyl alcohol in the cytosol. Thiazole phosphate synthesis, encoded by WP_086891142 or WP_086891143 or WP_086891145 or (WP_005531104 and WP_086891514) or (WP_086891142 and WP_086891681).
- H+ [periplasm] + L-Tyrosine [periplasm] <-> H+ [cytosol] + L-Tyrosine [cytosol]. L-tyrosine reversible transport via proton symport (periplasm), encoded by WP_086890506 or WP_086891874.
- L-Tyrosine [extracellular space] <-> L-Tyrosine [periplasm]. L-tyrosine transport via diffusion (extracellular to periplasm), no gene assigned.
- UMP [extracellular space] <-> UMP [periplasm]. UMP transport via diffusion (extracellular to periplasm), no gene assigned.
- H+ [extracellular space] + Uracil [extracellular space] -> H+ [cytosol] + Uracil [cytosol]. Uracil transport in via proton symport, encoded by WP_086891215.
- Uracil [extracellular space] <-> Uracil [periplasm]. Uracil transport via diffusion (extracellular to periplasm), no gene assigned.
- H+ [periplasm] + Uracil [periplasm] -> H+ [cytosol] + Uracil [cytosol]. Uracil transport in via proton symport (periplasm), encoded by WP_086891215.
- Urea [extracellular space] <-> Urea [cytosol]. Urea transport via facilitate diffusion, encoded by WP_086890590.
- Uridine [extracellular space] <-> Uridine [periplasm]. Uridine transport via diffusion (extracellular to periplasm), no gene assigned.
- ATP [cytosol] + H2O [cytosol] + L-Valine [extracellular space] -> ADP [cytosol] + H+ [cytosol] + Phosphate [cytosol] + L-Valine [cytosol]. L-valine transport via ABC system, encoded by WP_086890403.
- H+ [extracellular space] + L-Valine [extracellular space] <-> H+ [cytosol] + L-Valine [cytosol]. L valine reversible transport via proton symport, encoded by WP_086892366.
- H+ [periplasm] + L-Valine [periplasm] <-> H+ [cytosol] + L-Valine [cytosol]. L-valine reversible transport via proton symport (periplasm), no gene assigned.
- ATP [cytosol] + H2O [cytosol] + L-Valine [periplasm] -> ADP [cytosol] + H+ [cytosol] + Phosphate [cytosol] + L-Valine [cytosol]. L-valine transport via ABC system (periplasm), encoded by WP_049145056 or WP_086890403 or WP_086891257.
- Vanillin [extracellular space] <-> Vanillin [periplasm]. Vanillin transport via diffusion  extracellular to periplasm, no gene assigned.
- Vanillate [extracellular space] <-> Vanillate [periplasm]. Vanillate transport via diffusion  extracellular to periplasm, no gene assigned.
- H+ [periplasm] + Vanillate [periplasm] <-> H+ [cytosol] + Vanillate [cytosol]. Vanillateproton symport transport, encoded by WP_086890867.
- Xanthine [extracellular space] <-> Xanthine [cytosol]. Xanthine reversible transport, no gene assigned.
- ATP [cytosol] + H2O [cytosol] + D-Xylose [extracellular space] -> ADP [cytosol] + H+ [cytosol] + Phosphate [cytosol] + D-Xylose [cytosol]. D-xylose transport via ABC system, encoded by (WP_086890833 and WP_157420705) or (WP_086891935 and WP_086891937 and WP_086891938).
- ATP [cytosol] + H2O [cytosol] + Zinc [extracellular space] -> ADP [cytosol] + H+ [cytosol] + Phosphate [cytosol] + Zinc [cytosol]. Zinc transport via ABC system (EC 3.6.3.5), encoded by WP_086890725 or WP_086892112 or WP_086892318 or (WP_061922147 and WP_086891328) or (WP_061922147 and WP_086891546).
- Nicotinate [extracellular space] -> Nicotinate [cytosol]. Nicotinic acid transport, no gene assigned.
- ATP [cytosol] + H2O [cytosol] + L-Cysteine [extracellular space] -> ADP [cytosol] + L-Cysteine [cytosol] + H+ [cytosol] + Phosphate [cytosol]. L-cysteine transport via ABC system (EC 3.6.3.21), no gene assigned.
- L-Cysteine + Dethiobiotin -> L-Alanine + Biotin + 2 H+ in the cytosol. Biotin synthase (ala-L producing), encoded by WP_086890400.
- ATP [cytosol] + L-Cysteine [cytosol] + H2O [cytosol] -> ADP [cytosol] + H+ [cytosol] + Phosphate [cytosol] + L-Cysteine [periplasm]. L-cysteine export via ABC system (cytoplasm to periplasm) (EC 3.6.3.21), encoded by WP_005390943 or WP_016459101.
- ATP [cytosol] + H2O [cytosol] + L-Cysteine [periplasm] -> ADP [cytosol] + L-Cysteine [cytosol] + H+ [cytosol] + Phosphate [cytosol]. L-cysteine uptake via ABC system (periplasm) (EC 3.6.3.21), encoded by WP_086890722.
- D-4'-Phosphopantothenate + CTP + L-Cysteine -> N-((R)-4-Phosphopantothenoyl)-L-cysteine + CDP + H+ + Phosphate in the cytosol. Phosphopantothenate-cysteine ligase (EC 6.3.2.5), encoded by WP_086892424.
- Pyruvate [extracellular space] -> Pyruvate [periplasm]. Pyruvate transport via diffusion (extracellular to periplasm), no gene assigned.
- Sodium [periplasm] + Pyruvate [periplasm] -> Sodium [cytosol] + Pyruvate [cytosol]. Pyruvate transport via sodium symport, encoded by WP_086891780.
- 4-Aminobenzoate [cytosol] -> 4-Aminobenzoate [extracellular space]. 4 Aminobenzoate mitochondrial transport via diffusion, no gene assigned.
- Riboflavin [extracellular space] + H+ [extracellular space] -> Riboflavin [cytosol] + H+ [cytosol]. Riboflavin transport in via proton symport, no gene assigned.
- ATP [cytosol] + H2O [cytosol] + R Acetoin [extracellular space] -> ADP [cytosol] + H+ [cytosol] + Phosphate [cytosol] + R Acetoin [cytosol]. Acetoin transport via ABC system, encoded by WP_086890783 and WP_086891959 and WP_086892023.
- ATP [cytosol] + H2O [cytosol] + R Acetoin [cytosol] -> ADP [cytosol] + H+ [cytosol] + Phosphate [cytosol] + R Acetoin [extracellular space]. Acetoin efflux  via ABC system, encoded by WP_086890783 and WP_086891959 and WP_086892023.
- H2O + Cdp diacylglycerol (C16:0, C19:0) -> CMP + H+ + 1,2-sn-glycerol 3-phosphate in the cytosol. CDP-Diacylglycerol pyrophostatase (C16:0, C19:0), no gene assigned.
- CTP + 1,2-sn-glycerol 3-phosphate -> Diphosphate + Cdp diacylglycerol (C16:0, C19:0) in the cytosol. CDP-diacylglycerol synthetase (C16:0, C19:0), encoded by WP_086892383.
- H2O + Cdp diacylglycerol (C19:0, C19:0) -> CMP + 1,2-sn-glycerol 3-phosphate in the cytosol. CDAPPA190, no gene assigned.
- CTP + 1,2-sn-glycerol 3-phosphate -> Diphosphate + Cdp diacylglycerol (C19:0, C19:0) + H+ in the cytosol. DASYN190190, encoded by WP_086892383.
- ATP [cytosol] + H2O [cytosol] + Chromate [periplasm] -> ADP [cytosol] + H+ [cytosol] + Phosphate [cytosol] + Chromate [cytosol]. Chromate transport via ABC system (periplasm), encoded by WP_086890544.
- H+ [periplasm] + Chromate [cytosol] -> H+ [cytosol] + Chromate [periplasm]. Chromate transport out via proton antiport (cytoplasm to periplasm), encoded by WP_086890836.
- 2 H+ [cytosol] + 2 Ferricytochrome c C42H52FeN8O6S2 [cytosol] + Ubiquinol [cytosol] -> 4 H+ [extracellular space] + 2 Ferrocytochrome c C42H53FeN8O6S2 [cytosol] + Ubiquinone [cytosol]. CYO1a, encoded by WP_086891037 and WP_086891038 and WP_086891039.
- 0.5 O2 + 2 Ferrocytochrome c C42H53FeN8O6S2 + 2 H+ -> H2O + 2 Ferricytochrome c C42H52FeN8O6S2 in the cytosol. CYO1b, encoded by WP_005528655 and WP_086890794 and WP_086891036 and WP_086891437.
- H+ [periplasm] + D Arabinose [periplasm] -> H+ [cytosol] + D Arabinose [cytosol]. D-arabinose transport via proton symport (periplasm), no gene assigned.
- H+ [periplasm] + D Arabinose [cytosol] -> H+ [cytosol] + D Arabinose [periplasm]. D-arabinose transport via proton antiport (periplasm), encoded by WP_086890432 or WP_086891929.
- H+ [periplasm] + Melibiose [periplasm] -> H+ [cytosol] + Melibiose [cytosol]. Melibiose transport in via symport (periplasm), no gene assigned.
- Melibiose [cytosol] + H+ [periplasm] -> H+ [cytosol] + Melibiose [periplasm]. Melibiose transport in via antiport (periplasm), encoded by WP_086890432 or WP_086892481.
- ATP + D-Ribose -> ADP + H+ + Alpha-D-Ribose 5-phosphate in the cytosol. Ribokinase (EC 2.7.1.15), encoded by WP_086891904.
- ATP [cytosol] + H2O [cytosol] + D-Ribose [extracellular space] -> ADP [cytosol] + H+ [cytosol] + Phosphate [cytosol] + D-Ribose [cytosol]. D-ribose transport via ABC system (EC 3.6.3.17), encoded by WP_086890815 or WP_086890816 or (WP_086891935 and WP_086891937 and WP_086891938).
- ATP [cytosol] + H2O [cytosol] + D-Ribose [cytosol] -> ADP [cytosol] + H+ [cytosol] + Phosphate [cytosol] + D-Ribose [extracellular space]. D ribose transport out via ABC system, encoded by WP_086890816.
- D-Ribose [extracellular space] <-> D-Ribose [periplasm]. Ribose transport via diffusion (extracellular to periplasm), no gene assigned.
- ATP [cytosol] + H2O [cytosol] + D-Ribose [periplasm] -> ADP [cytosol] + H+ [cytosol] + Phosphate [cytosol] + D-Ribose [cytosol]. D-ribose transport via ABC system (periplasm) (EC 3.6.3.17), encoded by WP_086890815 or WP_086890816 or WP_086891733 or WP_086892037 or WP_086892306.
- ATP [cytosol] + H2O [cytosol] + Spermidine [extracellular space] -> ADP [cytosol] + H+ [cytosol] + Phosphate [cytosol] + Spermidine [cytosol]. Spermidine transport via ABC system (EC 3.6.3.31), encoded by WP_086891433.
- Spermidine [cytosol] + H+ [extracellular space] -> H+ [cytosol] + Spermidine [extracellular space]. Spermidine transport out via proton antiport, encoded by WP_086891616.
- Spermidine [cytosol] + H+ [periplasm] -> H+ [cytosol] + Spermidine [periplasm]. Spermidine transport out via proton antiport (periplasm), encoded by WP_086892124.
- ATP [cytosol] + H2O [cytosol] + Spermidine [periplasm] -> ADP [cytosol] + H+ [cytosol] + Phosphate [cytosol] + Spermidine [cytosol]. Spermidine transport via ABC system (periplasm) (EC 3.6.3.31), encoded by WP_086890403 or WP_086891433.